mmu-miR-1198-5p
Mus musculus, miRTarBase

Content: experimentally tested microRNA to target interactions; genes are those of the organism named

Weak evidence from HITS-CLIP, PMID 19536157 (3):
- D630045J12Rik (RIKEN cDNA D630045J12 gene)
- Rorb (RAR-related orphan receptor beta)
- Slc22a8 (solute carrier family 22 (organic anion transporter), member 8)

Weak evidence from HITS-CLIP, PMID 21258322 (15):
- Nbeal1 (neurobeachin like 1)
- Pdk1 (pyruvate dehydrogenase kinase, isoenzyme 1)
- Fsd1l (fibronectin type III and SPRY domain containing 1-like)
- Sike1 (suppressor of IKBKE 1)
- Rab9b (RAB9B, member RAS oncogene family)
- Lin28a (lin-28 homolog A)
- St18 (suppression of tumorigenicity 18)
- Rab3c (RAB3C, member RAS oncogene family)
- Sema6a (sema domain, transmembrane domain (TM), and cytoplasmic domain, (semaphorin) 6A)
- Slc5a8 (solute carrier family 5 (iodide transporter), member 8)
- Zfp92 (zinc finger protein 92)
- Vps33b (vacuolar protein sorting 33B)
- Pstpip2 (proline-serine-threonine phosphatase-interacting protein 2)
- Mylk4 (myosin light chain kinase family, member 4)
- Epas1 (endothelial PAS domain protein 1)

Weak evidence from HITS-CLIP, PMID 23142080 (9):
- Gnb4 (guanine nucleotide binding protein (G protein), beta 4)
- Gm14326 (predicted gene 14326)
- Fblim1 (filamin binding LIM protein 1)
- Vdr (vitamin D (1,25-dihydroxyvitamin D3) receptor)
- Pdzd2 (PDZ domain containing 2)
- Zfhx3 (zinc finger homeobox 3)
- Scamp2 (secretory carrier membrane protein 2)
- Zfp931 (zinc finger protein 931)
- Trio (triple functional domain (PTPRF interacting))

Weak evidence from HITS-CLIP, PMID 23597149 (30):
- Abcc9 (ATP-binding cassette, sub-family C member 9)
- Adra1b (adrenergic receptor, alpha 1b)
- Asb7 (ankyrin repeat and SOCS box-containing 7)
- Casp8 (caspase 8)
- Cnih3 (cornichon family AMPA receptor auxiliary protein 3)
- Cox15 (cytochrome c oxidase assembly protein 15)
- Dnaaf5 (dynein, axonemal assembly factor 5)
- Egfl6 (EGF-like-domain, multiple 6)
- Fbrs (fibrosin)
- Gatc (glutamyl-tRNA amidotransferase subunit C)
- Has2 (hyaluronan synthase 2)
- Igf2 (insulin-like growth factor 2)
- Iglon5 (IgLON family member 5)
- Il18r1 (interleukin 18 receptor 1)
- Lifr (LIF receptor alpha)
- Lin7a (lin-7 homolog A, crumbs cell polarity complex component)
- Ly96 (lymphocyte antigen 96)
- Nsd3 (nuclear receptor binding SET domain protein 3)
- Rfx3 (regulatory factor X, 3 (influences HLA class II expression))
- Rpusd2 (RNA pseudouridylate synthase domain containing 2)
- Runx1 (runt related transcription factor 1)
- Ski (ski proto-oncogene)
- Slc6a6 (solute carrier family 6 (neurotransmitter transporter, taurine), member 6)
- Smarca2 (SWI/SNF related BAF chromatin remodeling complex subunit ATPase 2)
- Supt7l (SPT7-like, STAGA complex gamma subunit)
- Tmco1 (transmembrane and coiled-coil domains 1)
- Vps37a (vacuolar protein sorting 37A)
- Wdr46 (WD repeat domain 46)
- Xrcc3 (X-ray repair complementing 3)
- Znrf3 (zinc and ring finger 3)

Weak evidence from HITS-CLIP, PMID 25083871 (56):
Tmem170b, Plag1, Htr1f, Appl1, Ubn2, Ell2, Rassf5, Mrgpre, Tbx22, Pgm3, Tmem26, Hecw1, Zfp704, Sox21, Nhsl2, D630003M21Rik, Clca3a2, Ints8, Ado, Gcnt4, Gtf2h2, Gramd1c, Socs2, Rabgap1, Htt,
Cd28, Zfp518b, Prkcd, Tbc1d24, Ccdc85a, Steap2, Nat8f4, Drp2, Zeb2, Neu1, Entpd1, Klf8, Ptprr, Lrrc75b, Ccpg1, Mavs, Trim12c, Nxpe3, Onecut2, Rgs8, Aplnr, Armc2, Nqo2, Bltp3b, Lrrc40,
Txlnb, Gabpb2, Rbm41, Gstt3, Tsc22d3, Nat8f2
